HOXB4 (homeobox B4)
Homo sapiens, OmniPath curated transcription factor targets

Targets, with the resources that list them (2):
- IGFBP1 (insulin like growth factor binding protein 1): CollecTRI, SIGNOR; PMID 12489992
- PROM1 (prominin 1): CollecTRI, DoRothEA, TRRUST; PMID 15735039
